Gene net correlated to JA, ABA and other hormone biosynthetic, signaling and response pathway under water stress
Gene Expression Profiles Deciphering the Pathways of Coronatine Alleviating Water Stress in Rice (Oryza sativa L.) Cultivar Nipponbare (Japonica). Wei Gao, et al. Int J Mol Sci. 2019 May;20(10):2543. PMC6567010, F5

Gene net correlated to JA, ABA and other hormone biosynthetic, signaling and response pathway under water stress. The key elements of pathway are displayed in web-like network and are connected by arrows. A previously established link among IAA, ABA, Ethylene, CTK and cell elongation and growth is indicated. The red and overstriking words represent differentially expressed genes induced by COR in microarray. Arrows and t-bars represent positive and negative effects, respectively. Solid lines indicate effects that occur through direct interaction, whereas dotted lines indicate effects that have not yet been shown to occur through direct interaction.

Text mining of the figure suggests these Homo sapiens genes: MAPK14, MECR, LOX, MAPK11, ARRB1, ARRB2, TFAP2A, MAPK3, MAPK8, MAPK13, MAPK1, MYC, MAPK12, MYB, MAPK9, MAPK10
